PHLPP2: pathway-derived functional interactions
Reactome functional interaction network. Organism: Homo sapiens.

PHLPP2 acts on [catalysis] AKT1.